Histamine
Felis catus, Comparative Toxicogenomics Database, MeSH D006632

Effects on cell and tissue processes:
- Histamine results in increased vasodilation (PMID 21381763)
